Curated chemical-gene interactions, Comparative Toxicogenomics Database
Organism: Mus musculus

The compound results in increased expression of mRNA:
- Ier3 (PMID 15799026)

The compound results in decreased expression of mRNA:
- Zfp11 (PMID 15799026)

Compound: valnoctamide (MeSH C045179)
